arsenite
Gobiocypris rarus, Comparative Toxicogenomics Database, MeSH C015001

Arsenite results in increased expression of mRNA:
- GSR, GSTA, NOS2A, PRDX1 (PMID 32385600)

Arsenite results in decreased expression of mRNA:
- CAT, GPX3 (PMID 32385600)

Effects on cell and tissue processes:
- arsenite results in increased autophagy, in Hepatocytes (PMID 32385600)
- arsenite results in increased lipid droplet formation, in Hepatocytes (PMID 32385600)
- arsenite results in decreased mitochondrion organization, in Hepatocytes, Mitochondria (PMID 32385600)
- arsenite results in increased vacuole organization, in Hepatocytes, Cytoplasm (PMID 32385600)
